NCOA1: innate immunity interactions
Curated in InnateDB. Organism: Homo sapiens.

NCOA1 interacts with ABCB11 (physical association; ABCB11 dna). chromatin immunoprecipitation assay, epithelial cell, hepatoma cell line, PMID 25675114